RAB-7 Antagonizes LET-23 EGFR Signaling during Vulva Development in Caenorhabditis elegans
RAB-7 Antagonizes LET-23 EGFR Signaling during Vulva Development in Caenorhabditis elegans . Olga Skorobogata, et al. PLoS One. 2012;7(4):e36489. PMC3340361, Figure 1

(A) A linear representation (left to right) of the core components of the C. elegans EGFR/Ras/MAPK pathway (black) and some negative regulators (red) of the pathway are shown above or below their presumptive targets. The mammalian homologs are shown in parenthesis below the C. elegans names. (B) The Anchor Cell (AC) in the gonad secretes a LIN-3 EGF signal (green) to the Vulva Precursor Cells (VPCs), P3.p-P8.p, most strongly activating LET-23 EGFR signaling in the closest VPC, P6.p, inducing the 1° vulva cell fate (green). Subsequently, ligands on P6.p activate LIN-12 Notch (N, blue) on the P5.p and P7.p cells inducing them to adopt the 2° vulva cell fate (yellow). P5.p, P6.p. and P7.p give rise to the 22 cells of the vulva, while P3.p, P4.p, and P8.p divide (P3.p only ∼50% of the time) and fuse with the surrounding hypodermis (Hyp). (C) A diagram representing the rab-7 W03C9.3 gene and the upstream gene W03C9.5. The genes are oriented with the 5′ end to the left and 3′ to the right with boxes representing the exons and intervening lines as introns and the 3′ UTR. The regions coding for the putative switch and nucleotide binding domains in the RAB-7 protein are shown in blue and red, respectively. The ok511 deletion that removes the first three exons of rab-7 as well as the 3′ UTR of W03C9.5 is marked with a bracket. The indicated lines represent the genomic clones used for RNAi feeding.

Automatic matches of the figure's words to Homo sapiens gene names (unchecked): SLI1, CBL, GRB2, EGF, EGFR
